Transport, Outer Membrane Porin in Escherichia coli 042 (part 1 of 2)
Subsystem of iEC042_1314, a genome-scale metabolic model of Escherichia coli 042. It holds 271 reactions and 6 genes.

reaction | equation | compartment | EC | gene rule | PMID
34dhpactex: Dihydroxyphenylacetaldehyde transport via diffusion (extracellular to periplasm) | 3,4-Dihydroxyphenylacetaldehyde [extracellular space] <-> 3,4-Dihydroxyphenylacetaldehyde [periplasm] | several | - | phoE [EC042_0302] or ompF [EC042_1020] or ompN [EC042_1523] or ompC [EC042_2456] | -
12PPDRtex: (R)-Propane-1,2-diol transport via diffusion (extracellular to periplasm) | (R)-Propane-1,2-diol [extracellular space] <-> (R)-Propane-1,2-diol [periplasm] | several | - | phoE [EC042_0302] or ompF [EC042_1020] or ompN [EC042_1523] or ompC [EC042_2456] | -
3AMPtex: 3AMP transport via diffusion (extracellular to periplasm) | 3 AMP [extracellular space] <-> 3 AMP [periplasm] | several | - | phoE [EC042_0302] or ompF [EC042_1020] or ompN [EC042_1523] or ompC [EC042_2456] | -
3CMPtex: 3CMP transport via diffusion (extracellular to periplasm) | 3 CMP [extracellular space] <-> 3 CMP [periplasm] | several | - | phoE [EC042_0302] or ompF [EC042_1020] or ompN [EC042_1523] or ompC [EC042_2456] | -
3GMPtex: 3GMP transport via diffusion (extracellular to periplasm) | Guanosine 3 phosphate [extracellular space] <-> Guanosine 3 phosphate [periplasm] | several | - | ompF [EC042_1020] or ompN [EC042_1523] or ompC [EC042_2456] or phoE [EC042_0302] | -
12PPDStex: (S)-Propane-1,2-diol transport via diffusion (extracellular to periplasm) | (S)-Propane-1,2-diol [extracellular space] <-> (S)-Propane-1,2-diol [periplasm] | several | - | phoE [EC042_0302] or ompF [EC042_1020] or ompN [EC042_1523] or ompC [EC042_2456] | -
23CAMPtex: 23cAMP transport via diffusion (extracellular to periplasm) | 2',3'-Cyclic AMP [extracellular space] <-> 2',3'-Cyclic AMP [periplasm] | several | - | phoE [EC042_0302] or ompF [EC042_1020] or ompN [EC042_1523] or ompC [EC042_2456] | -
23CCMPtex: 23cCMP transport via diffusion (extracellular to periplasm) | 2',3'-Cyclic CMP [extracellular space] <-> 2',3'-Cyclic CMP [periplasm] | several | - | phoE [EC042_0302] or ompF [EC042_1020] or ompN [EC042_1523] or ompC [EC042_2456] | -
23CGMPtex: 23cGMP transport via diffusion (extracellular to periplasm) | 2',3'-Cyclic GMP [extracellular space] <-> 2',3'-Cyclic GMP [periplasm] | several | - | phoE [EC042_0302] or ompF [EC042_1020] or ompN [EC042_1523] or ompC [EC042_2456] | -
23CUMPtex: 23cUMP transport via diffusion (extracellular to periplasm) | 2',3'-Cyclic UMP [extracellular space] <-> 2',3'-Cyclic UMP [periplasm] | several | - | phoE [EC042_0302] or ompF [EC042_1020] or ompN [EC042_1523] or ompC [EC042_2456] | -
23DAPPAtex: 2,3-diaminopropionate transport via diffusion | 2,3-diaminopropionate [extracellular space] <-> 2,3-diaminopropionate [periplasm] | several | - | phoE [EC042_0302] or ompF [EC042_1020] or ompN [EC042_1523] or ompC [EC042_2456] | -
26DAHtex: Meso-2,6-Diaminoheptanedioate transport via diffusion (extracellular to periplasm) | Meso-2,6-Diaminoheptanedioate [extracellular space] <-> Meso-2,6-Diaminoheptanedioate [periplasm] | several | - | phoE [EC042_0302] or ompF [EC042_1020] or ompN [EC042_1523] or ompC [EC042_2456] | -
3HPPtex: 3-hydroxypropionate transport via diffusion (extracellular to periplasm) | 3-Hydroxypropanoate [extracellular space] <-> 3-Hydroxypropanoate [periplasm] | several | - | ompN [EC042_1523] or ompF [EC042_1020] or ompC [EC042_2456] or phoE [EC042_0302] | -
3UMPtex: 3UMP transport via diffusion (extracellular to periplasm) | 3 UMP [extracellular space] <-> 3 UMP [periplasm] | several | - | phoE [EC042_0302] or ompF [EC042_1020] or ompN [EC042_1523] or ompC [EC042_2456] | -
4HOXPACDtex: 4-hydroxyphenylacetaldehyde transport via diffusion (extracellular to periplasm) | 4-Hydroxyphenylacetaldehyde [extracellular space] <-> 4-Hydroxyphenylacetaldehyde [periplasm] | several | - | phoE [EC042_0302] or ompF [EC042_1020] or ompN [EC042_1523] or ompC [EC042_2456] | -
3PEPTtex: LalaDgluMdap (tripeptide) transport via diffusion (extracellular to periplasm) | L-alanine-D-glutamate-meso-2,6-diaminoheptanedioate [extracellular space] <-> L-alanine-D-glutamate-meso-2,6-diaminoheptanedioate [periplasm] | several | - | phoE [EC042_0302] or ompF [EC042_1020] or ompN [EC042_1523] or ompC [EC042_2456] | -
ACGAL1Ptex: N-acetyl-D-galactosamine 1-phosphate transport via diffusion (extracellular to periplasm) | N-Acetyl-D-galactosamine 1-phosphate [extracellular space] <-> N-Acetyl-D-galactosamine 1-phosphate [periplasm] | several | - | phoE [EC042_0302] or ompF [EC042_1020] or ompN [EC042_1523] or ompC [EC042_2456] | -
ACGALtex: N-acetyl-D-galactosamine transport via diffusion (extracellular to periplasm) | N-Acetyl-D-galactosamine [extracellular space] <-> N-Acetyl-D-galactosamine [periplasm] | several | - | phoE [EC042_0302] or ompF [EC042_1020] or ompN [EC042_1523] or ompC [EC042_2456] | -
4PEPTtex: LalaDgluMdapDala (pentapeptide) transport via diffusion (extracellular to periplasm) | L-alanine-D-glutamate-meso-2,6-diaminoheptanedioate-D-alanine [extracellular space] <-> L-alanine-D-glutamate-meso-2,6-diaminoheptanedioate-D-alanine [periplasm] | several | - | phoE [EC042_0302] or ompF [EC042_1020] or ompN [EC042_1523] or ompC [EC042_2456] | -
5DGLCNtex: 5-Dehydro-D-gluconate transport via diffusion (extracellular to periplasm) | 5-Dehydro-D-gluconate [extracellular space] <-> 5-Dehydro-D-gluconate [periplasm] | several | - | phoE [EC042_0302] or ompF [EC042_1020] or ompC [EC042_2456] or ompN [EC042_1523] | -
5MTRtex: 5-Methylthio-D-ribose transport via proton diffusion (extracellular to periplasm) | 5-Methylthio-D-ribose [extracellular space] <-> 5-Methylthio-D-ribose [periplasm] | several | - | ompN [EC042_1523] or ompF [EC042_1020] or ompC [EC042_2456] or phoE [EC042_0302] | -
ACGAM1Ptex: N-acetyl-D-glucosamine 1-phosphate transport via diffusion (extracellular to periplasm) | N-Acetyl-D-glucosamine 1-phosphate [extracellular space] <-> N-Acetyl-D-glucosamine 1-phosphate [periplasm] | several | - | phoE [EC042_0302] or ompF [EC042_1020] or ompN [EC042_1523] or ompC [EC042_2456] | -
ACGAtex: N-Acetyl-D-glucosamine transport via diffusion (extracellular to periplasm) | N-Acetyl-D-glucosamine [extracellular space] <-> N-Acetyl-D-glucosamine [periplasm] | several | - | phoE [EC042_0302] or ompF [EC042_1020] or ompN [EC042_1523] or ompC [EC042_2456] | -
ACMANAtex: N-acetyl-D-mannosamine transport via diffusion (extracellular to periplasm) | N-Acetyl-D-mannosamine [extracellular space] <-> N-Acetyl-D-mannosamine [periplasm] | several | - | phoE [EC042_0302] or ompF [EC042_1020] or ompN [EC042_1523] or ompC [EC042_2456] | -
ACMUMtex: N-acetylmuramate transport via diffusion (extracellular to periplasm) | N-Acetylmuramate [extracellular space] -> N-Acetylmuramate [periplasm] | several | - | phoE [EC042_0302] or ompF [EC042_1020] or ompN [EC042_1523] or ompC [EC042_2456] | -
ACACtex: Acetoacetate transport via diffusion (extracellular to periplasm) | Acetoacetate [extracellular space] <-> Acetoacetate [periplasm] | several | - | phoE [EC042_0302] or ompF [EC042_1020] or ompN [EC042_1523] or ompC [EC042_2456] | -
ABUTtex: 4-aminobutyrate transport via diffusion (extracellular to periplasm) | 4-Aminobutanoate [extracellular space] <-> 4-Aminobutanoate [periplasm] | several | - | phoE [EC042_0302] or ompF [EC042_1020] or ompN [EC042_1523] or ompC [EC042_2456] | -
ACALDtex: Acetaldehyde transport via diffusion (extracellular to periplasm) | Acetaldehyde [extracellular space] <-> Acetaldehyde [periplasm] | several | - | phoE [EC042_0302] or ompF [EC042_1020] or ompN [EC042_1523] or ompC [EC042_2456] | -
ADEtex: Adenine transport via diffusion (extracellular to periplasm) | Adenine [extracellular space] <-> Adenine [periplasm] | several | - | phoE [EC042_0302] or ompF [EC042_1020] or ompN [EC042_1523] or ompC [EC042_2456] | -
ACSERtex: O-Acetyl-L-serine transport via diffusion (extracellular to periplasm) | O-Acetyl-L-serine [extracellular space] <-> O-Acetyl-L-serine [periplasm] | several | - | ompN [EC042_1523] or ompC [EC042_2456] or phoE [EC042_0302] or ompF [EC042_1020] | -
ACtex: Acetate transport via diffusion (extracellular to periplasm) | Acetate [extracellular space] <-> Acetate [periplasm] | several | - | phoE [EC042_0302] or ompF [EC042_1020] or ompN [EC042_1523] or ompC [EC042_2456] | -
ALAALAtex: D-alanyl-D-alanine (DalaDala) transport via diffusion (extracellular to periplasm) | D-Alanyl-D-alanine [extracellular space] <-> D-Alanyl-D-alanine [periplasm] | several | - | phoE [EC042_0302] or ompF [EC042_1020] or ompN [EC042_1523] or ompC [EC042_2456] | -
ALAtex: L-alanine transport via diffusion (extracellular to periplasm) | L-Alanine [extracellular space] <-> L-Alanine [periplasm] | several | - | phoE [EC042_0302] or ompF [EC042_1020] or ompN [EC042_1523] or ompC [EC042_2456] | -
AGMtex: Agmatine transport via diffusion (extracellular to periplasm) | Agmatine [extracellular space] <-> Agmatine [periplasm] | several | - | phoE [EC042_0302] or ompF [EC042_1020] or ompN [EC042_1523] or ompC [EC042_2456] | -
ALLTNtex: Allantoin transport via diffusion (extracellular to periplasm) | Allantoin [extracellular space] <-> Allantoin [periplasm] | several | - | phoE [EC042_0302] or ompF [EC042_1020] or ompN [EC042_1523] or ompC [EC042_2456] | -
ALLtex: Allose transport via diffusion (extracellular to periplasm) | D-Allose [extracellular space] <-> D-Allose [periplasm] | several | - | phoE [EC042_0302] or ompF [EC042_1020] or ompN [EC042_1523] or ompC [EC042_2456] | -
AKGtex: Alpha-ketoglutarate transport via diffusion (extracellular to periplasm) | 2-Oxoglutarate [extracellular space] <-> 2-Oxoglutarate [periplasm] | several | - | phoE [EC042_0302] or ompF [EC042_1020] or ompN [EC042_1523] or ompC [EC042_2456] | -
AMPtex: AMP transport via diffusion (extracellular to periplasm) | AMP [extracellular space] <-> AMP [periplasm] | several | - | ompC [EC042_2456] or ompF [EC042_1020] or ompN [EC042_1523] or phoE [EC042_0302] | -
ANHGMtex: GlcNAc-anhMurNAc transport via diffusion (extracellular to periplasm) | N-Acetyl-D-glucosamine(anhydrous)N-Acetylmuramic acid [extracellular space] <-> N-Acetyl-D-glucosamine(anhydrous)N-Acetylmuramic acid [periplasm] | several | - | phoE [EC042_0302] or ompF [EC042_1020] or ompN [EC042_1523] or ompC [EC042_2456] | -
ASPtex: L-aspartate transport via diffusion (extracellular to periplasm) | L-Aspartate [extracellular space] <-> L-Aspartate [periplasm] | several | - | phoE [EC042_0302] or ompF [EC042_1020] or ompN [EC042_1523] or ompC [EC042_2456] | -
BALAtex: Beta-alanine transport via diffusion (extracellular to periplasm) | Beta-Alanine [extracellular space] <-> Beta-Alanine [periplasm] | several | - | phoE [EC042_0302] or ompF [EC042_1020] or ompN [EC042_1523] or ompC [EC042_2456] | -
CD2tex: Cadmium (Cd+2) transport via diffusion (extracellular to periplasm) | Cadmium [extracellular space] <-> Cadmium [periplasm] | several | - | phoE [EC042_0302] or ompF [EC042_1020] or ompN [EC042_1523] or ompC [EC042_2456] | -
BTNtex: Biotin transport via diffusion (extracellular to periplasm) | Biotin [extracellular space] <-> Biotin [periplasm] | several | - | ompC [EC042_2456] or ompN [EC042_1523] or phoE [EC042_0302] or ompF [EC042_1020] | -
BUTSO3tex: Butanesulfonate transport via diffusion (extracellular to periplasm) | Butanesulfonate [extracellular space] <-> Butanesulfonate [periplasm] | several | - | phoE [EC042_0302] or ompF [EC042_1020] or ompN [EC042_1523] or ompC [EC042_2456] | -
BUTtex: Butyrate transport via diffusion (extracellular to periplasm) | Butyrate (n-C4:0) [extracellular space] <-> Butyrate (n-C4:0) [periplasm] | several | - | phoE [EC042_0302] or ompF [EC042_1020] or ompN [EC042_1523] or ompC [EC042_2456] | -
CA2tex: Calcium (Ca+2) transport via diffusion (extracellular to periplasm) | Calcium [extracellular space] <-> Calcium [periplasm] | several | 3.6.3.8 | phoE [EC042_0302] or ompF [EC042_1020] or ompN [EC042_1523] or ompC [EC042_2456] | -
CGLYtex: L-Cysteinylglycine transport via diffusion (extracellular to periplasm) | Cys Gly [extracellular space] <-> Cys Gly [periplasm] | several | - | phoE [EC042_0302] or ompF [EC042_1020] or ompN [EC042_1523] or ompC [EC042_2456] | -
CHLtex: Choline transport via diffusion (extracellular to periplasm) | Choline [extracellular space] <-> Choline [periplasm] | several | - | phoE [EC042_0302] or ompF [EC042_1020] or ompN [EC042_1523] or ompC [EC042_2456] | -
COBALT2tex: Cobalt (Co+2) transport via diffusion (extracellular to periplasm) | Co2+ [extracellular space] <-> Co2+ [periplasm] | several | - | phoE [EC042_0302] or ompF [EC042_1020] or ompN [EC042_1523] or ompC [EC042_2456] | -
CHTBStex: Chitobiose transport via diffusion (extracellular to periplasm) | N,N'-diacetylchitobiose [extracellular space] <-> N,N'-diacetylchitobiose [periplasm] | several | - | ompC [EC042_2456] or ompF [EC042_1020] or ompN [EC042_1523] or phoE [EC042_0302] | -
CITtex: Citrate transport via diffusion (extracellular to periplasm) | Citrate [extracellular space] <-> Citrate [periplasm] | several | - | phoE [EC042_0302] or ompF [EC042_1020] or ompN [EC042_1523] or ompC [EC042_2456] | -
CLtex: Chloride (Cl-1) transport via diffusion (extracellular to periplasm) | Chloride [extracellular space] <-> Chloride [periplasm] | several | - | phoE [EC042_0302] or ompF [EC042_1020] or ompN [EC042_1523] or ompC [EC042_2456] | -
CRNDtex: D-carnitine transport via diffusion (extracellular to periplasm) | D-Carnitine [extracellular space] <-> D-Carnitine [periplasm] | several | - | ompN [EC042_1523] or ompC [EC042_2456] or ompF [EC042_1020] or phoE [EC042_0302] | -
CMPtex: CMP transport via diffusion (extracellular to periplasm) | CMP [extracellular space] <-> CMP [periplasm] | several | - | phoE [EC042_0302] or ompF [EC042_1020] or ompN [EC042_1523] or ompC [EC042_2456] | -
CMtex: Chloramphenicol transport via diffusion (extracellular to periplasm) | Chloramphenicol [extracellular space] <-> Chloramphenicol [periplasm] | several | - | ompN [EC042_1523] or ompC [EC042_2456] or ompF [EC042_1020] or phoE [EC042_0302] | -
CO2tex: CO2 transport via diffusion (extracellular to periplasm) | CO2 [extracellular space] <-> CO2 [periplasm] | several | - | phoE [EC042_0302] or ompF [EC042_1020] or ompN [EC042_1523] or ompC [EC042_2456] | -
CRNtex: L-carnitine transport via diffusion (extracellular to periplasm) | L-Carnitine [extracellular space] <-> L-Carnitine [periplasm] | several | - | phoE [EC042_0302] or ompF [EC042_1020] or ompN [EC042_1523] or ompC [EC042_2456] | -
CSNtex: Cytosine transport via diffusion (extracellular to periplasm) | Cytosine [extracellular space] <-> Cytosine [periplasm] | several | - | phoE [EC042_0302] or ompF [EC042_1020] or ompN [EC042_1523] or ompC [EC042_2456] | -
CUtex: Copper (Cu+1) transport via diffusion (extracellular to periplasm) | Cu+ [extracellular space] <-> Cu+ [periplasm] | several | - | phoE [EC042_0302] or ompF [EC042_1020] or ompN [EC042_1523] or ompC [EC042_2456] | -
CYANtex: Cyanide transport via diffusion (extracellular to periplasm) | Hydrogen cyanide [extracellular space] <-> Hydrogen cyanide [periplasm] | several | - | phoE [EC042_0302] or ompF [EC042_1020] or ompN [EC042_1523] or ompC [EC042_2456] | -
CU2tex: Copper (Cu+2) transport via diffusion (extracellular to periplasm) | Copper [extracellular space] <-> Copper [periplasm] | several | - | ompC [EC042_2456] or phoE [EC042_0302] or ompF [EC042_1020] or ompN [EC042_1523] | -
CYNTtex: Cyanate transport via diffusion (extracellular to periplasm) | Cyanate [extracellular space] <-> Cyanate [periplasm] | several | - | phoE [EC042_0302] or ompF [EC042_1020] or ompN [EC042_1523] or ompC [EC042_2456] | -
CYSDtex: D-cysteine transport via diffusion (extracellular to periplasm) | D-Cysteine [extracellular space] <-> D-Cysteine [periplasm] | several | - | phoE [EC042_0302] or ompF [EC042_1020] or ompN [EC042_1523] or ompC [EC042_2456] | -
CYStex: L-cysteine transport via diffusion (extracellular to periplasm) | L-Cysteine [extracellular space] <-> L-Cysteine [periplasm] | several | - | phoE [EC042_0302] or ompF [EC042_1020] or ompN [EC042_1523] or ompC [EC042_2456] | -
DCAtex: Decanoate transport via diffusion (extracellular to periplasm) | Decanoate (n-C10:0) [extracellular space] <-> Decanoate (n-C10:0) [periplasm] | several | - | phoE [EC042_0302] or ompF [EC042_1020] or ompN [EC042_1523] or ompC [EC042_2456] | -
DCMPtex: DCMP transport via diffusion (extracellular to periplasm) | DCMP [extracellular space] <-> DCMP [periplasm] | several | - | phoE [EC042_0302] or ompF [EC042_1020] or ompN [EC042_1523] or ompC [EC042_2456] | -
CYTDtex: Cytidine transport via diffusion (extracellular to periplasm) | Cytidine [extracellular space] <-> Cytidine [periplasm] | several | - | phoE [EC042_0302] or ompF [EC042_1020] or ompN [EC042_1523] or ompC [EC042_2456] | -
DDGLCNtex: 2-dehydro-3-deoxy-D-gluconate transport via diffusion (extracellular to periplasm) | 2-Dehydro-3-deoxy-D-gluconate [extracellular space] <-> 2-Dehydro-3-deoxy-D-gluconate [periplasm] | several | - | ompF [EC042_1020] or ompN [EC042_1523] or ompC [EC042_2456] or phoE [EC042_0302] | -
D_LACtex: D-lactate transport via diffusion (extracellular to periplasm) | D-Lactate [extracellular space] <-> D-Lactate [periplasm] | several | - | phoE [EC042_0302] or ompF [EC042_1020] or ompN [EC042_1523] or ompC [EC042_2456] | -
DGMPtex: DGMP transport via diffusion (extracellular to periplasm) | DGMP [extracellular space] <-> DGMP [periplasm] | several | - | phoE [EC042_0302] or ompF [EC042_1020] or ompN [EC042_1523] or ompC [EC042_2456] | -
DGSNtex: Deoxyguanosine transport via diffusion (extracellular to periplasm) | Deoxyguanosine [extracellular space] <-> Deoxyguanosine [periplasm] | several | - | phoE [EC042_0302] or ompF [EC042_1020] or ompN [EC042_1523] or ompC [EC042_2456] | -
DHAtex: Dihydroxyacetone transport via diffusion (extracellular to periplasm) | Dihydroxyacetone [extracellular space] <-> Dihydroxyacetone [periplasm] | several | - | phoE [EC042_0302] or ompF [EC042_1020] or ompN [EC042_1523] or ompC [EC042_2456] | -
ARBTtex: Arbutin transport via diffusion (extracellular to periplasm) | Arbutin [extracellular space] -> Arbutin [periplasm] | several | - | ompC [EC042_2456] or ompN [EC042_1523] or phoE [EC042_0302] or ompF [EC042_1020] | -
DALAtex: D-Alanine transport via diffusion (extracellular to periplasm) | D-Alanine [extracellular space] <-> D-Alanine [periplasm] | several | - | phoE [EC042_0302] or ompF [EC042_1020] or ompN [EC042_1523] or ompC [EC042_2456] | -
DAMPtex: DAMP transport via diffusion (extracellular to periplasm) | DAMP [extracellular space] <-> DAMP [periplasm] | several | - | phoE [EC042_0302] or ompF [EC042_1020] or ompN [EC042_1523] or ompC [EC042_2456] | -
DAPtex: 1,5-Diaminopentane transport via diffusion (extracellular to periplasm) | 1,5-Diaminopentane [extracellular space] <-> 1,5-Diaminopentane [periplasm] | several | - | phoE [EC042_0302] or ompF [EC042_1020] or ompN [EC042_1523] or ompC [EC042_2456] | -
DIMPtex: DIMP transport via diffusion (extracellular to periplasm) | DIMP C10H12N4O7P [extracellular space] <-> DIMP C10H12N4O7P [periplasm] | several | - | phoE [EC042_0302] or ompF [EC042_1020] or ompN [EC042_1523] or ompC [EC042_2456] | -
DINStex: Deoxyinosine transport via diffusion (extracellular to periplasm) | Deoxyinosine [extracellular space] <-> Deoxyinosine [periplasm] | several | - | phoE [EC042_0302] or ompF [EC042_1020] or ompN [EC042_1523] or ompC [EC042_2456] | -
ARBtex: L-arabinose transport via diffusion (extracellular to periplasm) | L-Arabinose [extracellular space] <-> L-Arabinose [periplasm] | several | - | phoE [EC042_0302] or ompF [EC042_1020] or ompN [EC042_1523] or ompC [EC042_2456] | -
DMSOtex: Dimethyl sulfoxide transport via diffusion (extracellular to periplasm) | Dimethyl sulfoxide [extracellular space] <-> Dimethyl sulfoxide [periplasm] | several | - | phoE [EC042_0302] or ompF [EC042_1020] or ompN [EC042_1523] or ompC [EC042_2456] | -
DMStex: Dimethyl sulfide transport via diffusion (extracellular to periplasm) | Dimethyl sulfide [extracellular space] <-> Dimethyl sulfide [periplasm] | several | - | phoE [EC042_0302] or ompF [EC042_1020] or ompN [EC042_1523] or ompC [EC042_2456] | -
DOPAtex: Dopamine transport via diffusion (extracellular to periplasm) | Dopamine [extracellular space] <-> Dopamine [periplasm] | several | - | phoE [EC042_0302] or ompF [EC042_1020] or ompN [EC042_1523] or ompC [EC042_2456] | -
DOXRBCNtex: Doxorubicin transport via diffusion (extracellular to periplasm) | Doxorubicin [extracellular space] <-> Doxorubicin [periplasm] | several | - | ompN [EC042_1523] or ompC [EC042_2456] or ompF [EC042_1020] or phoE [EC042_0302] | -
DSERtex: D-serine transport via diffusion (extracellular to periplasm) | D-Serine [extracellular space] <-> D-Serine [periplasm] | several | - | phoE [EC042_0302] or ompF [EC042_1020] or ompN [EC042_1523] or ompC [EC042_2456] | -
DTMPtex: DTMP transport via diffusion (extracellular to periplasm) | DTMP [extracellular space] <-> DTMP [periplasm] | several | - | phoE [EC042_0302] or ompF [EC042_1020] or ompN [EC042_1523] or ompC [EC042_2456] | -
DUMPtex: DUMP transport via diffusion (extracellular to periplasm) | DUMP [extracellular space] <-> DUMP [periplasm] | several | - | phoE [EC042_0302] or ompF [EC042_1020] or ompN [EC042_1523] or ompC [EC042_2456] | -
ETHAtex: Ethanolamine transport via diffusion (extracellular) | Ethanolamine [extracellular space] <-> Ethanolamine [periplasm] | several | - | phoE [EC042_0302] or ompF [EC042_1020] or ompN [EC042_1523] or ompC [EC042_2456] | -
ETHSO3tex: Ethanesulfonate transport via diffusion (extracellular to periplasm) | Ethanesulfonate [extracellular space] <-> Ethanesulfonate [periplasm] | several | - | phoE [EC042_0302] or ompF [EC042_1020] or ompN [EC042_1523] or ompC [EC042_2456] | -
ARGtex: L-arginine transport via diffusion (extracellular to periplasm) | L-Arginine [extracellular space] <-> L-Arginine [periplasm] | several | - | phoE [EC042_0302] or ompF [EC042_1020] or ompN [EC042_1523] or ompC [EC042_2456] | -
ETOHtex: Ethanol transport via diffusion (extracellular to periplasm) | Ethanol [extracellular space] <-> Ethanol [periplasm] | several | - | phoE [EC042_0302] or ompF [EC042_1020] or ompN [EC042_1523] or ompC [EC042_2456] | -
F6Ptex: Fructose 6-phosphate transport via diffusion (extracellular to periplasm) | D-Fructose 6-phosphate [extracellular space] <-> D-Fructose 6-phosphate [periplasm] | several | - | phoE [EC042_0302] or ompF [EC042_1020] or ompN [EC042_1523] or ompC [EC042_2456] | -
ASCBtex: L-ascorbate transport via diffusion (extracellular to periplasm) | L-Ascorbate [extracellular space] <-> L-Ascorbate [periplasm] | several | - | phoE [EC042_0302] or ompF [EC042_1020] or ompN [EC042_1523] or ompC [EC042_2456] | -
FALDtex: Formaldehyde transport via diffusion (extracellular to periplasm) | Formaldehyde [extracellular space] <-> Formaldehyde [periplasm] | several | - | phoE [EC042_0302] or ompF [EC042_1020] or ompN [EC042_1523] or ompC [EC042_2456] | -
ASNtex: L-asparagine transport via diffusion (extracellular to periplasm) | L-Asparagine [extracellular space] <-> L-Asparagine [periplasm] | several | - | phoE [EC042_0302] or ompF [EC042_1020] or ompN [EC042_1523] or ompC [EC042_2456] | -
ASO3tex: Arsenite transport via diffusion (extracellular to periplasm) | Arsenite [extracellular space] <-> Arsenite [periplasm] | several | - | phoE [EC042_0302] or ompF [EC042_1020] or ompN [EC042_1523] or ompC [EC042_2456] | -
FE2tex: Iron (II) transport via diffusion (extracellular to periplasm) | Fe2+ [extracellular space] <-> Fe2+ [periplasm] | several | - | phoE [EC042_0302] or ompF [EC042_1020] or ompN [EC042_1523] or ompC [EC042_2456] | -
FE3tex: Iron (III) transport via diffusion (extracellular to periplasm) | Iron (Fe3+) [extracellular space] <-> Iron (Fe3+) [periplasm] | several | - | phoE [EC042_0302] or ompF [EC042_1020] or ompN [EC042_1523] or ompC [EC042_2456] | -
FRULYStex: Fructoselysine transporter via diffusion (extracellular) | Fructoselysine [extracellular space] <-> Fructoselysine [periplasm] | several | - | phoE [EC042_0302] or ompF [EC042_1020] or ompN [EC042_1523] or ompC [EC042_2456] | -
FORtex: Formate transport via diffusion (extracellular to periplasm) | Formate [extracellular space] <-> Formate [periplasm] | several | - | phoE [EC042_0302] or ompF [EC042_1020] or ompN [EC042_1523] or ompC [EC042_2456] | -
G1Ptex: D-glucose 1-phosphate transport via diffusion | D-Glucose 1-phosphate [extracellular space] <-> D-Glucose 1-phosphate [periplasm] | several | - | phoE [EC042_0302] or ompF [EC042_1020] or ompN [EC042_1523] or ompC [EC042_2456] | -
FRUURtex: D-fructuronate transport via diffusion (extracellular) | D-Fructuronate [extracellular space] <-> D-Fructuronate [periplasm] | several | - | phoE [EC042_0302] or ompF [EC042_1020] or ompN [EC042_1523] or ompC [EC042_2456] | -
G3PEtex: Glycero-3-phosphoethanolamine transport via diffusion (extracellular to periplasm) | Sn-Glycero-3-phosphoethanolamine [extracellular space] <-> Sn-Glycero-3-phosphoethanolamine [periplasm] | several | - | ompF [EC042_1020] or ompN [EC042_1523] or ompC [EC042_2456] or phoE [EC042_0302] | -
G3PGtex: Glycerophoglycerol transport via diffusion (extracellular to periplasm) | Glycerophosphoglycerol [extracellular space] <-> Glycerophosphoglycerol [periplasm] | several | - | phoE [EC042_0302] or ompF [EC042_1020] or ompN [EC042_1523] or ompC [EC042_2456] | -
G3PCtex: Glycero-3-phosphocholine transport via diffusion (extracellular to periplasm) | Sn-Glycero-3-phosphocholine [extracellular space] <-> Sn-Glycero-3-phosphocholine [periplasm] | several | - | phoE [EC042_0302] or ompF [EC042_1020] or ompN [EC042_1523] or ompC [EC042_2456] | -
G3PItex: Glycero-3-phospho-1-inositol transport via diffusion (extracellular to periplasm) | Sn-Glycero-3-phospho-1-inositol [extracellular space] <-> Sn-Glycero-3-phospho-1-inositol [periplasm] | several | - | phoE [EC042_0302] or ompF [EC042_1020] or ompN [EC042_1523] or ompC [EC042_2456] | -
G3PStex: Glycerophosphserine transport via diffusion (extracellular to periplasm) | Glycerophosphoserine [extracellular space] <-> Glycerophosphoserine [periplasm] | several | - | phoE [EC042_0302] or ompF [EC042_1020] or ompN [EC042_1523] or ompC [EC042_2456] | -
FRUtex: D-fructose transport via diffusion (extracellular to periplasm) | D-Fructose [extracellular space] <-> D-Fructose [periplasm] | several | - | phoE [EC042_0302] or ompF [EC042_1020] or ompN [EC042_1523] or ompC [EC042_2456] | -
G6Ptex: Glucose 6-phosphate transport via diffusion (extracellular to periplasm) | D-Glucose 6-phosphate [extracellular space] <-> D-Glucose 6-phosphate [periplasm] | several | - | phoE [EC042_0302] or ompF [EC042_1020] or ompN [EC042_1523] or ompC [EC042_2456] | -
GALCTNLtex: L-galactonate transport via diffusion (extracellular to periplasm) | L-Galactonate [extracellular space] <-> L-Galactonate [periplasm] | several | - | ompC [EC042_2456] or ompN [EC042_1523] or ompF [EC042_1020] or phoE [EC042_0302] | -
GALCTNtex: D-galactonate transport via diffusion (extracellular to periplasm) | D-Galactonate [extracellular space] <-> D-Galactonate [periplasm] | several | - | phoE [EC042_0302] or ompF [EC042_1020] or ompN [EC042_1523] or ompC [EC042_2456] | -
GAL1Ptex: D-galactose 1-phosphate transport via diffusion (extracellular to periplasm) | Alpha-D-Galactose 1-phosphate [extracellular space] <-> Alpha-D-Galactose 1-phosphate [periplasm] | several | - | phoE [EC042_0302] or ompF [EC042_1020] or ompN [EC042_1523] or ompC [EC042_2456] | -
GALBDtex: Beta D-galactose transport via diffusion (extracellular to periplasm) | Beta D-Galactose [extracellular space] <-> Beta D-Galactose [periplasm] | several | - | phoE [EC042_0302] or ompF [EC042_1020] or ompN [EC042_1523] or ompC [EC042_2456] | -
GALCTtex: D-galactarte transport via diffusion (extracellular to periplasm) | D-Galactarate [extracellular space] <-> D-Galactarate [periplasm] | several | - | phoE [EC042_0302] or ompF [EC042_1020] or ompN [EC042_1523] or ompC [EC042_2456] | -
GALTtex: Galactitol transport via diffusion (extracellular to periplasm) | Galactitol [extracellular space] <-> Galactitol [periplasm] | several | - | phoE [EC042_0302] or ompF [EC042_1020] or ompN [EC042_1523] or ompC [EC042_2456] | -
FUCtex: L-fucose transport via diffusion (extracellular to periplasm) | L-Fucose [extracellular space] <-> L-Fucose [periplasm] | several | - | phoE [EC042_0302] or ompF [EC042_1020] or ompN [EC042_1523] or ompC [EC042_2456] | -
GALURtex: D-galacturonate transport via diffusion (extracellular to periplasm) | D-Galacturonate [extracellular space] <-> D-Galacturonate [periplasm] | several | - | phoE [EC042_0302] or ompF [EC042_1020] or ompN [EC042_1523] or ompC [EC042_2456] | -
GALtex: D-galactose transport via diffusion (extracellular to periplasm) | D-Galactose [extracellular space] <-> D-Galactose [periplasm] | several | - | phoE [EC042_0302] or ompF [EC042_1020] or ompN [EC042_1523] or ompC [EC042_2456] | -
GAMAN6Ptex: D-glucosamine 6-phosphate transport via diffusion (extracellular to periplasm) | D-Glucosamine 6-phosphate [extracellular space] <-> D-Glucosamine 6-phosphate [periplasm] | several | - | phoE [EC042_0302] or ompF [EC042_1020] or ompN [EC042_1523] or ompC [EC042_2456] | -
GAMtex: D-glucosamine transport via diffusion (extracellular to periplasm) | D-Glucosamine [extracellular space] <-> D-Glucosamine [periplasm] | several | - | phoE [EC042_0302] or ompF [EC042_1020] or ompN [EC042_1523] or ompC [EC042_2456] | -
GBBTNtex: Gamma-butyrobetaine transport via diffusion (extracellular to periplasm) | Gamma-butyrobetaine [extracellular space] <-> Gamma-butyrobetaine [periplasm] | several | - | phoE [EC042_0302] or ompF [EC042_1020] or ompN [EC042_1523] or ompC [EC042_2456] | -
GLCUR1Ptex: D-glucuronate 1-phosphate transport via diffusion (extracellular to periplasm) | D-Glucuronate 1-phosphate [extracellular space] <-> D-Glucuronate 1-phosphate [periplasm] | several | - | phoE [EC042_0302] or ompF [EC042_1020] or ompN [EC042_1523] or ompC [EC042_2456] | -
GLCURtex: D-glucuronat transport via diffusion (extracellular to periplasm) | D-Glucuronate [extracellular space] <-> D-Glucuronate [periplasm] | several | - | phoE [EC042_0302] or ompF [EC042_1020] or ompN [EC042_1523] or ompC [EC042_2456] | -
GDPtex: GDP transport via diffusion (extracellular to periplasm) | GDP [extracellular space] <-> GDP [periplasm] | several | - | ompN [EC042_1523] or ompC [EC042_2456] or ompF [EC042_1020] or phoE [EC042_0302] | -
GLCtex_copy1: Glucose transport via diffusion (extracellular to periplasm) | D-Glucose [extracellular space] <-> D-Glucose [periplasm] | several | - | phoE [EC042_0302] or ompF [EC042_1020] or ompN [EC042_1523] or ompC [EC042_2456] | -
FUMtex: Fumarate transport via diffusion (extracellular to periplasm) | Fumarate [extracellular space] <-> Fumarate [periplasm] | several | - | phoE [EC042_0302] or ompF [EC042_1020] or ompN [EC042_1523] or ompC [EC042_2456] | -
FUSAtex: Fusidic acid transport via diffusion (extracellular to periplasm) | Fusidic acid [extracellular space] <-> Fusidic acid [periplasm] | several | - | ompN [EC042_1523] or ompC [EC042_2456] or ompF [EC042_1020] or phoE [EC042_0302] | -
GLNtex: L-glutamine transport via diffusion (extracellular to periplasm) | L-Glutamine [extracellular space] <-> L-Glutamine [periplasm] | several | - | phoE [EC042_0302] or ompF [EC042_1020] or ompN [EC042_1523] or ompC [EC042_2456] | -
GLCNtex: D-gluconate transport via diffusion (extracellular to periplasm) | D-Gluconate [extracellular space] <-> D-Gluconate [periplasm] | several | - | phoE [EC042_0302] or ompF [EC042_1020] or ompN [EC042_1523] or ompC [EC042_2456] | -
GLCRtex: D-glucarate transport via diffusion (extracellular to periplasm) | D-Glucarate [extracellular space] <-> D-Glucarate [periplasm] | several | - | phoE [EC042_0302] or ompF [EC042_1020] or ompN [EC042_1523] or ompC [EC042_2456] | -
GLUtex: L-glutamate transport via diffusion (extracellular to periplasm) | L-Glutamate [extracellular space] <-> L-Glutamate [periplasm] | several | - | phoE [EC042_0302] or ompF [EC042_1020] or ompN [EC042_1523] or ompC [EC042_2456] | -
GLYALDtex: Glyceraldehyde transport via diffusion (extracellular to periplasm) | D-Glyceraldehyde [extracellular space] <-> D-Glyceraldehyde [periplasm] | several | - | phoE [EC042_0302] or ompF [EC042_1020] or ompN [EC042_1523] or ompC [EC042_2456] | -
GLYC2Ptex: Glycerol-2-phosphate transport via diffusion (extracellular to periplasm) | Glycerol 2-phosphate [extracellular space] <-> Glycerol 2-phosphate [periplasm] | several | - | ompC [EC042_2456] or phoE [EC042_0302] or ompF [EC042_1020] or ompN [EC042_1523] | -
GLYC3Ptex: Glycerol-3-phosphate transport via diffusion (extracellular to periplasm) | Glycerol 3-phosphate [extracellular space] <-> Glycerol 3-phosphate [periplasm] | several | - | phoE [EC042_0302] or ompF [EC042_1020] or ompN [EC042_1523] or ompC [EC042_2456] | -
GLYCAtex: D-glycerate transport via diffusion (extracellular to periplasm) | (R)-Glycerate [extracellular space] <-> (R)-Glycerate [periplasm] | several | - | phoE [EC042_0302] or ompF [EC042_1020] or ompN [EC042_1523] or ompC [EC042_2456] | -